MNXR204012: reaction in the MetaNetX namespace

Reaction: 4-hydroxytriazolam (MNXM151205) [side 1] = 4-hydroxytriazolam (MNXM151205) [side 2]
Mass and charge balanced. Transport between compartments.
Compounds:
- 4-hydroxytriazolam (MNXM151205; chebi:169925), C17H12Cl2N4O, charge 0, SMILES CC1=NN=C2C(O)N=C(C3=C(Cl)C=CC=C3)C3=C(C=CC(Cl)=C3)N12

The same reaction in each source database:
- VMH 4OH_TRZte: 4-Hydroxytriazolam [cytosol] => 4-Hydroxytriazolam [extracellular]
- VMH 4OH_TRZtepp: 4-Hydroxytriazolam [cytosol] => 4-Hydroxytriazolam [periplasm]
- VMH 4OH_TRZtex: 4-Hydroxytriazolam [extracellular] => 4-Hydroxytriazolam [periplasm]
